# CLCF1 mutation
KEGG variant 23529v1, Homo sapiens
Type: Loss of function
Gene: CLCF1  cardiotrophin-like cytokine factor 1 isoform 1 precursor

Variations
  mutations; OmimVar: 607672

Networks
  JAK-STAT signaling (nt06518)

Diseases
  Cold-induced sweating syndrome (H00935)

References
  Rousseau F et al. Inactivation of cardiotrophin-like cytokine, a second ligand for ciliary neurotrophic factor receptor, leads to cold-induced sweating syndrome in a  patient. Proc Natl Acad Sci U S A 103:10068-73 (2006) doi:10.1073/pnas.0509598103
